TRNA modification in Ruegeria sp. (strain TM1040) (Silicibacter sp.)

Class: tRNA modification

Member: tRNA-cytidine(32) 2-sulfurtransferase, gene ttcA (TM1040_0309), UniProt Q1GJX4, EC 2.8.1.-
  cytidine(32) in tRNA + S-sulfanyl-L-cysteinyl-[cysteine desulfurase] + AH2 + ATP => 2-thiocytidine(32) in tRNA + L-cysteinyl-[cysteine desulfurase] + A + AMP + diphosphate + H(+) [RHEA:57048]
  Cofactors: Mg(2+), [4Fe-4S] cluster
  Location: Cytoplasm
  Function: Catalyzes the ATP-dependent 2-thiolation of cytidine in position 32 of tRNA, to form 2-thiocytidine (s(2)C32). The sulfur atoms are provided by the cysteine/cysteine desulfurase (IscS) system.
  Evidence for the pathway: by sequence model
